Organism: Mus musculus

Receptors in cell-cell communication lists:
- Selp (P-selectin): listed by Baccin 2020, Cain 2020, ConnectomeDB2025, LIANA mouse consensus, NicheNet v1, OmniPath ligrecextra, Skelly 2018; inferred from the human pair; predicted; ecm ligand; curators' verdict: correct; PMID 14568956
- Lrp1 (Prolow-density lipoprotein receptor-related protein 1): listed by Baccin 2020, Cain 2020, ConnectomeDB2025, LIANA mouse consensus, NicheNet v1, Skelly 2018; inferred from the human pair; ecm ligand; curators' verdict: correct; PMID 9388254
- Sele (E-selectin): listed by Baccin 2020, Cain 2020, ConnectomeDB2025, NicheNet v1, Skelly 2018; inferred from the human pair; predicted; secreted ligand; curators' verdict: not expressed; PMID 14568956
- A0A0R4J0I9: listed by OmniPath ligrecextra; stimulation; PMID 9388254
- Q3U5F6: listed by OmniPath ligrecextra; PMID 14568956

Ligand: Serping1
Protein name: Plasma protease C1 inhibitor